Curated chemical-gene interactions, Comparative Toxicogenomics Database (part 14 of 20)
Organism: Mus musculus

- [Air Pollutants results in increased abundance of [Ozone co-treated with the compound]] which results in increased expression of PFDN4 mRNA (PMID 34911549)
- [Air Pollutants results in increased abundance of [Ozone co-treated with the compound]] which results in decreased expression of PFKFB3 mRNA (PMID 34911549)
- [Air Pollutants results in increased abundance of [Ozone co-treated with the compound]] which results in increased expression of PFN1 mRNA (PMID 34911549)
- [Air Pollutants results in increased abundance of [Ozone co-treated with the compound]] which results in increased expression of PFN4 mRNA (PMID 34911549)
- [Air Pollutants results in increased abundance of [Ozone co-treated with the compound]] which results in increased expression of PGAM1 mRNA (PMID 34911549)
- [Air Pollutants results in increased abundance of [Ozone co-treated with the compound]] which results in decreased expression of PGAP6 mRNA (PMID 34911549)
- [Air Pollutants results in increased abundance of [Ozone co-treated with the compound]] which results in increased expression of PGBD5 mRNA (PMID 34911549)
- [Air Pollutants results in increased abundance of [Ozone co-treated with the compound]] which results in increased expression of PGC mRNA (PMID 34911549)
- [Air Pollutants results in increased abundance of [Ozone co-treated with the compound]] which results in increased expression of PGF mRNA (PMID 34911549)
- [Air Pollutants results in increased abundance of [Ozone co-treated with the compound]] which results in increased expression of PGK1 mRNA (PMID 34911549)
- [Air Pollutants results in increased abundance of [Ozone co-treated with the compound]] which results in increased expression of PGLYRP1 mRNA (PMID 34911549)
- [Air Pollutants results in increased abundance of the compound] which results in increased expression of PGLYRP1 mRNA (PMID 34911549)
- [Air Pollutants results in increased abundance of [Ozone co-treated with the compound]] which results in increased expression of PGM3 mRNA (PMID 34911549)
- [Air Pollutants results in increased abundance of [Ozone co-treated with the compound]] which results in decreased expression of PGM5 mRNA (PMID 34911549)
- [Air Pollutants results in increased abundance of [Ozone co-treated with the compound]] which results in decreased expression of PGR mRNA (PMID 34911549)
- [Air Pollutants results in increased abundance of the compound] which results in increased expression of PHACTR2 mRNA (PMID 34911549)
- [Air Pollutants results in increased abundance of [Ozone co-treated with the compound]] which results in decreased expression of PHF1 mRNA (PMID 34911549)
- [Air Pollutants results in increased abundance of [Ozone co-treated with the compound]] which results in decreased expression of PHF11B mRNA (PMID 34911549)
- [Air Pollutants results in increased abundance of [Ozone co-treated with the compound]] which results in increased expression of PHF19 mRNA (PMID 34911549)
- [Air Pollutants results in increased abundance of the compound] which results in increased expression of PHF21A mRNA (PMID 34911549)
- [Air Pollutants results in increased abundance of [Ozone co-treated with the compound]] which results in decreased expression of PHF24 mRNA (PMID 34911549)
- [Air Pollutants results in increased abundance of [Ozone co-treated with the compound]] which results in increased expression of PHGR1 mRNA (PMID 34911549)
- [Air Pollutants results in increased abundance of [Ozone co-treated with the compound]] which results in increased expression of PHLDA1 mRNA (PMID 34911549)
- [Air Pollutants results in increased abundance of [Ozone co-treated with the compound]] which results in increased expression of PHLDA2 mRNA (PMID 34911549)
- [Air Pollutants results in increased abundance of [Ozone co-treated with the compound]] which results in decreased expression of PHLDB1 mRNA (PMID 34911549)
- [Air Pollutants results in increased abundance of [Ozone co-treated with the compound]] which results in decreased expression of PHLPP1 mRNA (PMID 34911549)
- [Air Pollutants results in increased abundance of [Ozone co-treated with the compound]] which results in increased expression of PHYH mRNA (PMID 34911549)
- [Air Pollutants results in increased abundance of [Ozone co-treated with the compound]] which results in decreased expression of PHYHD1 mRNA (PMID 34911549)
- [Air Pollutants results in increased abundance of [Ozone co-treated with the compound]] which results in increased expression of PI4K2B mRNA (PMID 34911549)
- [Air Pollutants results in increased abundance of [Ozone co-treated with the compound]] which results in decreased expression of PIAS3 mRNA (PMID 34911549)
- [Air Pollutants results in increased abundance of the compound] which results in increased expression of PIBF1 mRNA (PMID 34911549)
- [Air Pollutants results in increased abundance of [Ozone co-treated with the compound]] which results in decreased expression of PID1 mRNA (PMID 34911549)
- [Air Pollutants results in increased abundance of [Ozone co-treated with the compound]] which results in increased expression of PIDD1 mRNA (PMID 34911549)
- [Air Pollutants results in increased abundance of [Ozone co-treated with the compound]] which results in increased expression of PIERCE2 mRNA (PMID 34911549)
- [Air Pollutants results in increased abundance of the compound] which results in decreased expression of PIEZO1 mRNA (PMID 34911549)
- [Air Pollutants results in increased abundance of [Ozone co-treated with the compound]] which results in decreased expression of PIEZO2 mRNA (PMID 34911549)
- [Air Pollutants results in increased abundance of [Ozone co-treated with the compound]] which results in increased expression of PIF1 mRNA (PMID 34911549)
- [Air Pollutants results in increased abundance of [Ozone co-treated with the compound]] which results in increased expression of PIGF mRNA (PMID 34911549)
- [Air Pollutants results in increased abundance of [Ozone co-treated with the compound]] which results in increased expression of PIGR mRNA (PMID 34911549)
- [Air Pollutants results in increased abundance of the compound] which results in increased expression of PIGR mRNA (PMID 34911549)
- [Air Pollutants results in increased abundance of [Ozone co-treated with the compound]] which results in increased expression of PIGS mRNA (PMID 34911549)
- [Air Pollutants results in increased abundance of [Ozone co-treated with the compound]] which results in increased expression of PIGU mRNA (PMID 34911549)
- [Air Pollutants results in increased abundance of [Ozone co-treated with the compound]] which results in increased expression of PIH1D2 mRNA (PMID 34911549)
- [Air Pollutants results in increased abundance of [Ozone co-treated with the compound]] which results in decreased expression of PIK3AP1 mRNA (PMID 34911549)
- [the compound results in increased abundance of Particulate Matter] which results in increased expression of PIK3C2B mRNA (PMID 37981204)
- [Air Pollutants results in increased abundance of [Ozone co-treated with the compound]] which results in decreased expression of PIK3CD mRNA (PMID 34911549)
- [Air Pollutants results in increased abundance of the compound] which results in increased expression of PIK3CG mRNA (PMID 34911549)
- [Air Pollutants results in increased abundance of [Ozone co-treated with the compound]] which results in decreased expression of PIK3R1 mRNA (PMID 34911549)
- [Air Pollutants results in increased abundance of [Ozone co-treated with the compound]] which results in decreased expression of PIK3R5 mRNA (PMID 34911549)
- [Air Pollutants results in increased abundance of the compound] which results in increased expression of PIK3R5 mRNA (PMID 34911549)
- [Air Pollutants results in increased abundance of [Ozone co-treated with the compound]] which results in increased expression of PILRA mRNA (PMID 34911549)
- [Air Pollutants results in increased abundance of the compound] which results in increased expression of PILRA mRNA (PMID 34911549)
- [Air Pollutants results in increased abundance of [Ozone co-treated with the compound]] which results in increased expression of PIM2 mRNA (PMID 34911549)
- [Air Pollutants results in increased abundance of [Ozone co-treated with the compound]] which results in decreased expression of PIM3 mRNA (PMID 34911549)
- [Air Pollutants results in increased abundance of [Ozone co-treated with the compound]] which results in increased expression of PIMREG mRNA (PMID 34911549)
- [Air Pollutants results in increased abundance of [Ozone co-treated with the compound]] which results in increased expression of PINX1 mRNA (PMID 34911549)
- [Air Pollutants results in increased abundance of the compound] which results in decreased expression of PIP4P1 mRNA (PMID 34911549)
- [Air Pollutants results in increased abundance of [Ozone co-treated with the compound]] which results in decreased expression of PIP5K1C mRNA (PMID 34911549)
- [Air Pollutants results in increased abundance of the compound] which results in increased expression of PIRA12 mRNA (PMID 34911549)
- [Air Pollutants results in increased abundance of [Ozone co-treated with the compound]] which results in increased expression of PIRA2 mRNA (PMID 34911549)
- [Air Pollutants results in increased abundance of the compound] which results in increased expression of PIRA2 mRNA (PMID 34911549)
- [Air Pollutants results in increased abundance of the compound] which results in increased expression of PIRB mRNA (PMID 34911549)
- [Air Pollutants results in increased abundance of [Ozone co-treated with the compound]] which results in decreased expression of PITPNC1 mRNA (PMID 34911549)
- [Air Pollutants results in increased abundance of [Ozone co-treated with the compound]] which results in increased expression of PIWIL4 mRNA (PMID 34911549)
- [Air Pollutants results in increased abundance of [Ozone co-treated with the compound]] which results in decreased expression of PKD2 mRNA (PMID 34911549)
- [Air Pollutants results in increased abundance of [Ozone co-treated with the compound]] which results in increased expression of PKHD1 mRNA (PMID 34911549)
- [Air Pollutants results in increased abundance of [Ozone co-treated with the compound]] which results in decreased expression of PKIA mRNA (PMID 34911549)
- [Air Pollutants results in increased abundance of [Ozone co-treated with the compound]] which results in increased expression of PKM mRNA (PMID 34911549)
- [Air Pollutants results in increased abundance of [Ozone co-treated with the compound]] which results in increased expression of PKMYT1 mRNA (PMID 34911549)
- [Air Pollutants results in increased abundance of [Ozone co-treated with the compound]] which results in decreased expression of PKN1 mRNA (PMID 34911549)
- [Air Pollutants results in increased abundance of [Ozone co-treated with the compound]] which results in decreased expression of PKN3 mRNA (PMID 34911549)
- [Air Pollutants results in increased abundance of [Ozone co-treated with the compound]] which results in decreased expression of PKNOX2 mRNA (PMID 34911549)
- [Air Pollutants results in increased abundance of [Ozone co-treated with the compound]] which results in decreased expression of PLA2G2D mRNA (PMID 34911549)
- [Air Pollutants results in increased abundance of [Ozone co-treated with the compound]] which results in increased expression of PLA2G4C mRNA (PMID 34911549)
- [Air Pollutants results in increased abundance of [Ozone co-treated with the compound]] which results in increased expression of PLA2G4F mRNA (PMID 34911549)
- [Air Pollutants results in increased abundance of [Ozone co-treated with the compound]] which results in increased expression of PLA2G6 mRNA (PMID 34911549)
- [Air Pollutants results in increased abundance of [Ozone co-treated with the compound]] which results in decreased expression of PLA2G7 mRNA (PMID 34911549)
- [Air Pollutants results in increased abundance of the compound] which results in increased expression of PLA2G7 mRNA (PMID 34911549)
- [Air Pollutants results in increased abundance of [Ozone co-treated with the compound]] which results in decreased expression of PLA2R1 mRNA (PMID 34911549)
- [Air Pollutants results in increased abundance of [Ozone co-treated with the compound]] which results in decreased expression of PLAC8 mRNA (PMID 34911549)
- [Air Pollutants results in increased abundance of the compound] which results in decreased expression of PLAC9 mRNA (PMID 34911549)
- [Air Pollutants results in increased abundance of [Ozone co-treated with the compound]] which results in decreased expression of PLBD1 mRNA (PMID 34911549)
- [Air Pollutants results in increased abundance of [Ozone co-treated with the compound]] which results in decreased expression of PLCB1 mRNA (PMID 34911549)
- [Air Pollutants results in increased abundance of [Ozone co-treated with the compound]] which results in decreased expression of PLCE1 mRNA (PMID 34911549)
- [Air Pollutants results in increased abundance of [Ozone co-treated with the compound]] which results in decreased expression of PLCG1 mRNA (PMID 34911549)
- [Air Pollutants results in increased abundance of [Ozone co-treated with the compound]] which results in decreased expression of PLCG2 mRNA (PMID 34911549)
- [Air Pollutants results in increased abundance of [Ozone co-treated with the compound]] which results in increased expression of PLCH1 mRNA (PMID 34911549)
- [Air Pollutants results in increased abundance of [Ozone co-treated with the compound]] which results in decreased expression of PLCL1 mRNA (PMID 34911549)
- [Air Pollutants results in increased abundance of [Ozone co-treated with the compound]] which results in decreased expression of PLCL2 mRNA (PMID 34911549)
- [Air Pollutants results in increased abundance of [Ozone co-treated with the compound]] which results in decreased expression of PLD4 mRNA (PMID 34911549)
- [Air Pollutants results in increased abundance of the compound] which results in increased expression of PLEK mRNA (PMID 34911549)
- [Air Pollutants results in increased abundance of [Ozone co-treated with the compound]] which results in increased expression of PLEK2 mRNA (PMID 34911549)
- [Air Pollutants results in increased abundance of [Ozone co-treated with the compound]] which results in decreased expression of PLEKHA6 mRNA (PMID 34911549)
- [Air Pollutants results in increased abundance of [Ozone co-treated with the compound]] which results in increased expression of PLEKHB2 mRNA (PMID 34911549)
- [Air Pollutants results in increased abundance of the compound] which results in increased expression of PLEKHB2 mRNA (PMID 34911549)
- [Air Pollutants results in increased abundance of [Ozone co-treated with the compound]] which results in decreased expression of PLEKHG5 mRNA (PMID 34911549)
- [Air Pollutants results in increased abundance of the compound] which results in increased expression of PLET1 mRNA (PMID 34911549)
- [Air Pollutants results in increased abundance of [Ozone co-treated with the compound]] which results in increased expression of PLK1 mRNA (PMID 34911549)
- [Air Pollutants results in increased abundance of [Ozone co-treated with the compound]] which results in increased expression of PLK4 mRNA (PMID 34911549)
- [Air Pollutants results in increased abundance of [Ozone co-treated with the compound]] which results in decreased expression of PLLP mRNA (PMID 34911549)
- [Air Pollutants results in increased abundance of [Ozone co-treated with the compound]] which results in decreased expression of PLOD2 mRNA (PMID 34911549)
- [Air Pollutants results in increased abundance of [Ozone co-treated with the compound]] which results in increased expression of PLP2 mRNA (PMID 34911549)
- [Air Pollutants results in increased abundance of [Ozone co-treated with the compound]] which results in decreased expression of PLPP1 mRNA (PMID 34911549)
- [Air Pollutants results in increased abundance of [Ozone co-treated with the compound]] which results in increased expression of PLPP2 mRNA (PMID 34911549)
- [Air Pollutants results in increased abundance of [Ozone co-treated with the compound]] which results in decreased expression of PLPP3 mRNA (PMID 34911549)
- [Air Pollutants results in increased abundance of [Ozone co-treated with the compound]] which results in increased expression of PLPPR4 mRNA (PMID 34911549)
- [Air Pollutants results in increased abundance of [Ozone co-treated with the compound]] which results in increased expression of PLS1 mRNA (PMID 34911549)
- [Air Pollutants results in increased abundance of [Ozone co-treated with the compound]] which results in decreased expression of PLSCR4 mRNA (PMID 34911549)
- [Air Pollutants results in increased abundance of [Ozone co-treated with the compound]] which results in decreased expression of PLTP mRNA (PMID 34911549)
- [Air Pollutants results in increased abundance of [Ozone co-treated with the compound]] which results in decreased expression of PLVAP mRNA (PMID 34911549)
- [Air Pollutants results in increased abundance of [Ozone co-treated with the compound]] which results in decreased expression of PLXDC1 mRNA (PMID 34911549)
- [Air Pollutants results in increased abundance of [Ozone co-treated with the compound]] which results in decreased expression of PLXDC2 mRNA (PMID 34911549)
- [Air Pollutants results in increased abundance of [Ozone co-treated with the compound]] which results in increased expression of PLXNB2 mRNA (PMID 34911549)
- [Air Pollutants results in increased abundance of [Ozone co-treated with the compound]] which results in increased expression of PMEPA1 mRNA (PMID 34911549)
- [Air Pollutants results in increased abundance of [Ozone co-treated with the compound]] which results in increased expression of PMF1 mRNA (PMID 34911549)
- [Air Pollutants results in increased abundance of [Ozone co-treated with the compound]] which results in decreased expression of PMP22 mRNA (PMID 34911549)
- [Air Pollutants results in increased abundance of [Ozone co-treated with the compound]] which results in increased expression of PMS2 mRNA (PMID 34911549)
- [Air Pollutants results in increased abundance of [Ozone co-treated with the compound]] which results in increased expression of PMVK mRNA (PMID 34911549)
- [Air Pollutants results in increased abundance of [Ozone co-treated with the compound]] which results in increased expression of PNMT mRNA (PMID 34911549)
- [Air Pollutants results in increased abundance of [Ozone co-treated with the compound]] which results in increased expression of PNO1 mRNA (PMID 34911549)
- [Air Pollutants results in increased abundance of [Ozone co-treated with the compound]] which results in increased expression of PNP2 mRNA (PMID 34911549)
- [Air Pollutants results in increased abundance of [Ozone co-treated with the compound]] which results in decreased expression of PNPLA2 mRNA (PMID 34911549)
- [Air Pollutants results in increased abundance of [Ozone co-treated with the compound]] which results in increased expression of POC1A mRNA (PMID 34911549)
- [Air Pollutants results in increased abundance of [Ozone co-treated with the compound]] which results in increased expression of POC5 mRNA (PMID 34911549)
- [Air Pollutants results in increased abundance of [Ozone co-treated with the compound]] which results in decreased expression of PODXL mRNA (PMID 34911549)
- [Air Pollutants results in increased abundance of [Ozone co-treated with the compound]] which results in decreased expression of POGK mRNA (PMID 34911549)
- [Air Pollutants results in increased abundance of [Ozone co-treated with the compound]] which results in increased expression of POLD1 mRNA (PMID 34911549)
- [Air Pollutants results in increased abundance of [Ozone co-treated with the compound]] which results in increased expression of POLE mRNA (PMID 34911549)
- [Air Pollutants results in increased abundance of [Ozone co-treated with the compound]] which results in increased expression of POLE3 mRNA (PMID 34911549)
- [Air Pollutants results in increased abundance of [Ozone co-treated with the compound]] which results in increased expression of POLH mRNA (PMID 34911549)
- [Air Pollutants results in increased abundance of [Ozone co-treated with the compound]] which results in increased expression of POLQ mRNA (PMID 34911549)
- [Air Pollutants results in increased abundance of [Ozone co-treated with the compound]] which results in increased expression of POLR1E mRNA (PMID 34911549)
- [Air Pollutants results in increased abundance of [Ozone co-treated with the compound]] which results in increased expression of POLR1G mRNA (PMID 34911549)
- [Air Pollutants results in increased abundance of the compound] which results in increased expression of POLR2A mRNA (PMID 34911549)
- [Air Pollutants results in increased abundance of [Ozone co-treated with the compound]] which results in increased expression of POLR2L mRNA (PMID 34911549)
- [Air Pollutants results in increased abundance of [Ozone co-treated with the compound]] which results in decreased expression of PON1 mRNA (PMID 34911549)
- [Air Pollutants results in increased abundance of [Ozone co-treated with the compound]] which results in decreased expression of POPDC2 mRNA (PMID 34911549)
- [Air Pollutants results in increased abundance of [Ozone co-treated with the compound]] which results in increased expression of PORCN mRNA (PMID 34911549)
- [Air Pollutants results in increased abundance of [Ozone co-treated with the compound]] which results in decreased expression of POSTN mRNA (PMID 34911549)
- [Air Pollutants results in increased abundance of [Ozone co-treated with the compound]] which results in decreased expression of POU2AF1 mRNA (PMID 34911549)
- [Air Pollutants results in increased abundance of [Ozone co-treated with the compound]] which results in decreased expression of POU2F2 mRNA (PMID 34911549)
- [Air Pollutants results in increased abundance of [Ozone co-treated with the compound]] which results in decreased expression of POU6F1 mRNA (PMID 34911549)
- [Air Pollutants results in increased abundance of [Ozone co-treated with the compound]] which results in increased expression of PPA1 mRNA (PMID 34911549)
- [Air Pollutants results in increased abundance of [Ozone co-treated with the compound]] which results in increased expression of PPA2 mRNA (PMID 34911549)
- [Air Pollutants results in increased abundance of [Ozone co-treated with the compound]] which results in decreased expression of PPARA mRNA (PMID 34911549)
- [Air Pollutants results in increased abundance of [Ozone co-treated with the compound]] which results in decreased expression of PPBP mRNA (PMID 34911549)
- [Air Pollutants results in increased abundance of the compound] which results in increased expression of PPBP mRNA (PMID 34911549)
- [Air Pollutants results in increased abundance of [Ozone co-treated with the compound]] which results in decreased expression of PPFIA4 mRNA (PMID 34911549)
- [Air Pollutants results in increased abundance of [Ozone co-treated with the compound]] which results in increased expression of PPIA mRNA (PMID 34911549)
- [Air Pollutants results in increased abundance of [Ozone co-treated with the compound]] which results in increased expression of PPIC mRNA (PMID 34911549)
- [Air Pollutants results in increased abundance of [Ozone co-treated with the compound]] which results in increased expression of PPIH mRNA (PMID 34911549)
- [Air Pollutants results in increased abundance of [Ozone co-treated with the compound]] which results in decreased expression of PPM1A mRNA (PMID 34911549)
- [Air Pollutants results in increased abundance of [Ozone co-treated with the compound]] which results in decreased expression of PPM1F mRNA (PMID 34911549)
- [Air Pollutants results in increased abundance of [Ozone co-treated with the compound]] which results in increased expression of PPP1CCB mRNA (PMID 34911549)
- [Air Pollutants results in increased abundance of the compound] which results in increased expression of PPP1CCB mRNA (PMID 34911549)
- [Air Pollutants results in increased abundance of [Ozone co-treated with the compound]] which results in decreased expression of PPP1R12C mRNA (PMID 34911549)
- [Air Pollutants results in increased abundance of [Ozone co-treated with the compound]] which results in decreased expression of PPP1R13B mRNA (PMID 34911549)
- [Air Pollutants results in increased abundance of [Ozone co-treated with the compound]] which results in decreased expression of PPP1R14A mRNA (PMID 34911549)
- [Air Pollutants results in increased abundance of [Ozone co-treated with the compound]] which results in increased expression of PPP1R14B mRNA (PMID 34911549)
- [Air Pollutants results in increased abundance of [Ozone co-treated with the compound]] which results in decreased expression of PPP1R14C mRNA (PMID 34911549)
- [Air Pollutants results in increased abundance of [Ozone co-treated with the compound]] which results in increased expression of PPP1R14D mRNA (PMID 34911549)
- [Air Pollutants results in increased abundance of [Ozone co-treated with the compound]] which results in decreased expression of PPP1R15A mRNA (PMID 34911549)
- [Air Pollutants results in increased abundance of [Ozone co-treated with the compound]] which results in decreased expression of PPP1R16B mRNA (PMID 34911549)
- [Air Pollutants results in increased abundance of [Ozone co-treated with the compound]] which results in increased expression of PPP1R36 mRNA (PMID 34911549)
- [Air Pollutants results in increased abundance of [Ozone co-treated with the compound]] which results in increased expression of PPP1R42 mRNA (PMID 34911549)
- [Air Pollutants results in increased abundance of [Ozone co-treated with the compound]] which results in increased expression of PPRC1 mRNA (PMID 34911549)
- [Air Pollutants results in increased abundance of [Ozone co-treated with the compound]] which results in decreased expression of PPT1 mRNA (PMID 34911549)
- [Air Pollutants results in increased abundance of the compound] which results in increased expression of PRAM1 mRNA (PMID 34911549)
- [Air Pollutants results in increased abundance of [Ozone co-treated with the compound]] which results in increased expression of PRAMEL3E mRNA (PMID 34911549)
- [Air Pollutants results in increased abundance of [Ozone co-treated with the compound]] which results in increased expression of PRC1 mRNA (PMID 34911549)
- [Air Pollutants results in increased abundance of [Ozone co-treated with the compound]] which results in decreased expression of PRDM1 mRNA (PMID 34911549)
- [Air Pollutants results in increased abundance of [Ozone co-treated with the compound]] which results in decreased expression of PRDM11 mRNA (PMID 34911549)
- [Air Pollutants results in increased abundance of [Ozone co-treated with the compound]] which results in decreased expression of PRDM2 mRNA (PMID 34911549)
- [Air Pollutants results in increased abundance of [Ozone co-treated with the compound]] which results in decreased expression of PRDM6 mRNA (PMID 34911549)
- [Air Pollutants results in increased abundance of [Ozone co-treated with the compound]] which results in increased expression of PRDX4 mRNA (PMID 34911549)
- [Air Pollutants results in increased abundance of [Ozone co-treated with the compound]] which results in increased expression of PRDX6 mRNA (PMID 34911549)
- [Air Pollutants results in increased abundance of [Ozone co-treated with the compound]] which results in decreased expression of PRELP mRNA (PMID 34911549)
- [Air Pollutants results in increased abundance of [Ozone co-treated with the compound]] which results in decreased expression of PREX1 mRNA (PMID 34911549)
- [Air Pollutants results in increased abundance of [Ozone co-treated with the compound]] which results in decreased expression of PREX2 mRNA (PMID 34911549)
- [Air Pollutants results in increased abundance of [Ozone co-treated with the compound]] which results in decreased expression of PRICKLE1 mRNA (PMID 34911549)
- [Air Pollutants results in increased abundance of [Ozone co-treated with the compound]] which results in decreased expression of PRICKLE2 mRNA (PMID 34911549)
- [Air Pollutants results in increased abundance of [Ozone co-treated with the compound]] which results in increased expression of PRIM1 mRNA (PMID 34911549)
- [Air Pollutants results in increased abundance of [Ozone co-treated with the compound]] which results in increased expression of PRIM2 mRNA (PMID 34911549)
- [Air Pollutants results in increased abundance of [Ozone co-treated with the compound]] which results in increased expression of PRKAA1 mRNA (PMID 34911549)
- [Air Pollutants results in increased abundance of the compound] which results in increased expression of PRKAA1 mRNA (PMID 34911549)
- [Air Pollutants results in increased abundance of [Ozone co-treated with the compound]] which results in decreased expression of PRKAR2B mRNA (PMID 34911549)
- [Air Pollutants results in increased abundance of [Ozone co-treated with the compound]] which results in decreased expression of PRKCB mRNA (PMID 34911549)
- [Air Pollutants results in increased abundance of [Ozone co-treated with the compound]] which results in decreased expression of PRKCE mRNA (PMID 34911549)
- [Air Pollutants results in increased abundance of [Ozone co-treated with the compound]] which results in decreased expression of PRKCH mRNA (PMID 34911549)
- [Air Pollutants results in increased abundance of [Ozone co-treated with the compound]] which results in decreased expression of PRKCQ mRNA (PMID 34911549)

Compound: Soot (MeSH D053260)
